Organism: Homo sapiens

Complexes listed under this subunit:
MYL3 x2, MYL2 x2, [this subunit] x2 [PDB; PDB:8act, PDB:5tby]
MYL3 x18, MYL2 x18, [this subunit] x78, MYBPC3 x3, TTN x6 [PDB; PDB:8g4l]
[this subunit] x2 [PDB; PDB:5wlz, PDB:5wj7, PDB:5wme, PDB:5wjb, PDB:2fxm, PDB:5cj4, PDB:5chx, PDB:4db1]

Subunit: MYH7